GlpR regulon
Yersinia pestis KIM, RegPrecise 3

Biological process: Glycerol utilization
Effector: Glycerol 3-phosphate
Regulator family: DeoR
Regulator locus tag: y3897
Regulog: GlpR - Enterobacteriales
Regulator type: Transcription factor
Regulation mode: repressor
Size: 6 genes in 3 operons
Method: comparative genomics reconstruction; positions are relative to the first gene's start codon

Regulated operons:
- glpF-glpK. Sites: TACGCGAAAACGCTCA at -155 (score 4.1); CGCTCGTTAACGATAA at -93 (score 5). Genes: glpF (y0046): glycerol uptake facilitator protein; glpK (y0047): glycerol kinase.
- glpD. Site: TGAGCGAAAACGAACA at -52 (score 5). Genes: glpD (y3891): aerobic glycerol-3-phosphate dehydrogenase.
- glpA-glpB-glpC. Site: TGTTTCTTATCAATCA at -90 (score 4.3). Genes: glpA (y0404): anaerobic glycerol-3-phosphate dehydrogenase subunit A; glpB (y0405): anaerobic glycerol-3-phosphate dehydrogenase subunit B; glpC (y0406): anaerobic glycerol-3-phosphate dehydrogenase subunit C.
